carboxypeptidase N catalytic subunit
KEGG ortholog K01292
Symbol: CPN1
EC: 3.4.17.3

Diseases
Carboxypeptidase N deficiency (H01136)

Functional classification
KEGG Orthology (KO) > Brite Hierarchies > Protein families: metabolism > Peptidases and inhibitors
Enzymes > 3. Hydrolases > 3.4  Acting on peptide bonds (peptidases) > 3.4.17  Metallocarboxypeptidases > 3.4.17.3  lysine carboxypeptidase
Peptidases and inhibitors > Metallo peptidases > Family M14: carboxypeptidase A family

Genes in model organisms
Homo sapiens (human): CPN1
Mus musculus (house mouse): Cpn1
Rattus norvegicus (rat): Cpn1
Danio rerio (zebrafish): cpn1

Cross-references
GO: 0004181

References
Skidgel RA et al. Amino acid sequence of the N-terminus and selected tryptic peptides of the active subunit of human plasma carboxypeptidase N: comparison with other carboxypeptidases. Biochem Biophys Res Commun 154:1323-9 (1988) PMID:3408501
Matthews KW et al. Carboxypeptidase N: a pleiotropic regulator of inflammation. Mol Immunol 40:785-93 (2004) doi:10.1016/j.molimm.2003.10.002
